Reaction: Digalactosyl-diacylglycerol(16:1(9Z)/16:0) + 1,2-Diacyl-sn-glycerol (dihexadec-9-enoyl, n-C16:1) = 1,2-Diacyl-3-O-galactosyl-sn-glycerol(16:1(9Z)/16:0) + 1,2-Diacyl-3-beta-D-galactosyl-sn-glycerol (n-C16 1)
Not balanced or not checked.
Compounds:
- Digalactosyl-diacylglycerol(16:1(9Z)/16:0) (MNXM1092839; biggM:dgdg1619Z160)
- 1,2-Diacyl-sn-glycerol (dihexadec-9-enoyl, n-C16:1) (MNXM3774; biggM:12dgr161), C35H64O5, charge 0, SMILES CCCCCCC=CCCCCCCCC(=O)OCC(CO)OC(=O)CCCCCCCC=CCCCCCC
- 1,2-Diacyl-3-O-galactosyl-sn-glycerol(16:1(9Z)/16:0) (MNXM1093366; biggM:mgdg1619Z160)
- 1,2-Diacyl-3-beta-D-galactosyl-sn-glycerol (n-C16 1) (MNXM146469; biggM:mgdg161)

The same reaction in each source database:
- BiGG: 1,2-Diacyl-sn-glycerol (dihexadec-9-enoyl, n-C16:1) + Digalactosyl-diacylglycerol(16:1(9Z)/16:0) = 1,2-Diacyl-3-O-galactosyl-sn-glycerol(16:1(9Z)/16:0) + 1,2-Diacyl-3-beta-D-galactosyl-sn-glycerol (n-C16 1)

Names: Galactolipid galactosyltransferase(16:1(9Z)/16:0)

Source identifiers: BiGG GGGT_HDE_PALM_4_h
MetaNetX MNXR157670
